MNXR204824: reaction in the MetaNetX namespace

Reaction: beta-D-fructose (MNXM1364098) [side 1] + phosphoenolpyruvate (MNXM73) [side 2] = D-Fructose 1-phosphate (MNXM1560609) [side 2] + pyruvate (MNXM23) [side 2]
Mass and charge balanced. Transport between compartments.

The same reaction in each source database:
- VMH FRUpts: Phosphoenolpyruvate [cytosol] + D-Fructose [extracellular] => Pyruvate [cytosol] + D-Fructose 1-phosphate [cytosol]
- VMH FRUptspp: Phosphoenolpyruvate [cytosol] + D-Fructose [periplasm] => Pyruvate [cytosol] + D-Fructose 1-phosphate [cytosol]
